One subsystem of iETEC_1333, a genome-scale metabolic model of Escherichia coli ETEC H10407: 1 reaction and 5 genes.

- H+ [periplasm] + Salmochelin-S4-Fe-III [extracellular space] → H+ [cytosol] + Salmochelin-S4-Fe-III [periplasm]. Salmochelin S4 Fe III transport via ton system extracellular, encoded by (ETEC_0613 or ETEC_2290) and (ETEC_1354 and ETEC_3278 and ETEC_3279). MetaNetX MNXR104258.

Subsystem: Transport Outer Membrane